pentose phosphate pathway (partial)

Source: MetaCyc pathway diagram

Processes:
1. D-ribulose 5-phosphate <=> D-xylulose 5-phosphate
   catalysed by: Rpe
2. D-erythrose 4-phosphate + D-xylulose 5-phosphate <=> F6P + D-glyceraldehyde 3-phosphate
   catalysed by: TktA (needs or is activated by Mn2+, thiamine diphosphate) (inhibited by superoxide); TktA; TktB
3. D-ribose 5-phosphate + D-xylulose 5-phosphate <=> D-sedoheptulose 7-phosphate + D-glyceraldehyde 3-phosphate
   catalysed by: TktB; TktA; TktA (needs or is activated by thiamine diphosphate, Mn2+, Mg2+) (inhibited by aldehydo-D-arabinose 5-phosphate, 2'-methoxythiamine pyrophosphate)

Identifier: P21-PWY
